Organism: Human respiratory syncytial virus (subgroup B / strain 18537)
Specific function: Inactive precursor that is cleaved at two sites by a furin-like protease to give rise to the mature F1 and F2 fusion glycoproteins.Class I viral fusion protein. Under the current model, the protein has at least 3 conformational states: pre-fusion native state, pre-hairpin intermediate state, and post-fusion hairpin state. During viral and plasma cell membrane fusion, the coiled coil regions assume a trimer-of-hairpins structure, positioning the fusion peptide in close proximity to the C-terminal region of the ectodomain. The formation of this structure appears to drive apposition and subsequent fusion of viral and cellular membranes leading to delivery of the nucleocapsid into the cytoplasm. This fusion is pH independent and occurs at the plasma or endosomal membrane. The trimer of F1-F2 (F protein) also facilitates the attachment to host cell by binding to host heparan sulfate. F protein is involved in the entry into the host cell through the interaction with host IGFR1. This interaction activates PRKCZ/PKCzeta that recruits host NCL/nucleolin to the apical cell surface where it can bind fusion glycoprotein F1. Later in infection, F protein expressed at the plasma membrane of infected cells can mediate fusion with adjacent cells to form syncytia, a cytopathic effect that could lead to tissue necrosis. F protein may trigger p53-dependent apoptosis.Major determinant of the species specificity of RSV infection. The trimer of F1-F2 (F protein) also facilitates the attachment to host cell by binding to host heparan sulfate. F protein is involved in the entry into the host cell through the interaction with host IGFR1. This interaction activates PRKCZ/PKCzeta that recruits host NCL/nucleolin to the apical cell surface where it can bind fusion glycoprotein F1. Later in infection, F protein expressed at the plasma membrane of infected cells can mediate fusion with adjacent cells to form syncytia, a cytopathic effect that could lead to tissue necrosis. F protein seems to trigger p53-dependent apoptosis.
Domains: Fusion_gly (PF00523)

## Associated metabolites
PKCzeta

## Gene Ontology
Biological process: viral entry into host cell via membrane fusion with the plasma membrane; entry receptor-mediated virion attachment to host cell; positive regulation of syncytium formation by virus
Cellular component: virion membrane; host cell Golgi membrane; host cell plasma membrane; viral envelope; integral to membrane

## References
PMID 3171553

Protein: Fusion glycoprotein F0 (gene F, UniProt P13843, HMDBP14052)